EC 3.5.2.13: 2,5-dioxopiperazine hydrolase

Other names: cyclo(Gly-Gly) hydrolase
Class: Hydrolases (EC 3.-.-.-) > Acting on carbon-nitrogen bonds, other than peptide bonds (EC 3.5.-.-) > In cyclic amides (EC 3.5.2.-)
Reaction catalysed:
- 2,5-dioxopiperazine + H2O = glycylglycine
Rhea reactions: 2,5-dioxopiperazine + H2O = glycylglycine (RHEA:21808)
Comments:
- Highly specific; does not hydrolyze other dioxopiperazines, glycylglycine, proteins or barbiturates.
